# 6-linalyl-2-O,3-dimethylflaviolin synthase
EC 2.5.1.124
Class: Transferases > Transferring alkyl or aryl groups, other than methyl groups > Transferring alkyl or aryl groups, other than methyl groups (only sub-subclass identified to date)
Systematic name: geranyl-diphosphate:2-O-methyl-3-methylflaviolin geranyltransferase (6-linalyl-2-O,3-dimethylflaviolin-forming)
Also called: Fur7; 6-(3,7-dimethylocta-1,6-dien-3-yl)-5,7-dihydroxy-2-methoxy-3-methylnaphthalene-1,4-dione synthase

Reaction:
- geranyl diphosphate + 2-O,3-dimethylflaviolin = diphosphate + 6-linalyl-2-O,3-dimethylflaviolin

Reactions in KEGG:
- Geranyl diphosphate + 2-O,3-Dimethylflaviolin <=> Diphosphate + 6-Linalyl-2-O,3-dimethylflaviolin (R11086)

Substrates:
- geranyl diphosphate; 2-O,3-dimethylflaviolin

Products:
- diphosphate; 6-linalyl-2-O,3-dimethylflaviolin

Comment:
- The enzyme is involved in biosynthesis of the polyketide-isoprenoid furaquinocin D in the bacterium Streptomyces sp. KO-3988. It catalyses the transfer of a geranyl group to 2-O,3-dimethylflaviolin to yield 6-linalyl-2-O,3-dimethylflaviolin and 7-O-geranyl-2-O,3-dimethylflaviolin (cf. EC 2.5.1.125, 7-geranyloxy-5-hydroxy-2-methoxy-3-methylnaphthalene-1,4-dione synthase) in a 10:1 ratio.

Orthologs:
- 6-linalyl-2-O,3-dimethylflaviolin/7-geranyloxy-5-hydroxy-2-methoxy-3-methylnaphthalene-1,4-dione synthase (fur7, K21341)

History:
- EC 2.5.1.124 created 2014

References:
- Kumano T et al. Functional characterization of the promiscuous prenyltransferase responsible for furaquinocin biosynthesis: identification of a physiological polyketide substrate and its prenylated reaction products. J Biol Chem 285:39663-71 (2010) PMID:20937800
